MNXR180005: R05258_c

Reaction: nitrite (MNXM107) + NADP(+) (MNXM5) + 1,4-benzoquinone (MNXM740100) + H2O (WATER) = ADP (MNXM40333) + 4-nitrophenol (MNXM526) + O2 (MNXM735438) + NADPH (MNXM738702)
Not balanced or not checked.
Compounds:
- nitrite (MNXM107; chebi:16301), NO2, charge -1, SMILES O=N[O-]
- NADP(+) (MNXM5; chebi:58349), C21H25N7O17P3, charge -3, SMILES NC(=O)C1=CC=C[N+]([C@@H]2O[C@H](COP(=O)([O-])OP(=O)([O-])OC[C@H]3O[C@@H](N4C=NC5=C4N=CN=C5N)[C@H](OP(=O)([O-])[O-])[C@@H]3O)[C@@H](O)[C@H]2O)=C1
- 1,4-benzoquinone (MNXM740100; chebi:16509), C6H4O2, charge 0, SMILES O=C1C=CC(=O)C=C1
- H2O (WATER; mnx:WATER), H2O, charge 0, SMILES [H]O[H]
- ADP (MNXM40333; chebi:456216), C10H12N5O10P2, charge -3, SMILES NC1=NC=NC2=C1N=CN2[C@@H]1O[C@H](COP(=O)([O-])OP(=O)([O-])[O-])[C@@H](O)[C@H]1O
- 4-nitrophenol (MNXM526; chebi:57917), C6H4NO3, charge -1, SMILES O=[N+]([O-])C1=CC=C([O-])C=C1
- O2 (MNXM735438; chebi:15379), O2, charge 0, SMILES O=O
- NADPH (MNXM738702; chebi:57783), C21H26N7O17P3, charge -4, SMILES NC(=O)C1=CN([C@@H]2O[C@H](COP(=O)([O-])OP(=O)([O-])OC[C@H]3O[C@@H](N4C=NC5=C4N=CN=C5N)[C@H](OP(=O)([O-])[O-])[C@@H]3O)[C@@H](O)[C@H]2O)C=CC1
EC numbers: 1.14.13.-

The same reaction in each source database:
- ModelSEED rxn31699 (R05258_c): H2O + NADP + Nitrite + Chinone = NADPH + O2 + ADP + PNP
